Curated chemical-gene interactions, Comparative Toxicogenomics Database
Organism: Homo sapiens

Interactions in context:
- the compound binds to and results in decreased activity of CALCRL protein (PMID 19346171)

Compound: telcagepant (MeSH C525458)
